MNXR165650: steroid N-acetylglucosaminyltransferase

Reaction: UDP + H(+) + 17alpha-(N-acetyl-alpha-D-glucosaminyl)estradiol 3-glucosiduronate = UDP-N-acetyl-alpha-D-glucosamine + 17alpha-estradiol 3-O-(beta-D-glucuronate)
Mass and charge balanced.
Compounds:
- UDP (MNXM1102128; chebi:58223), C9H11N2O12P2, charge -3, SMILES O=C1C=CN([C@@H]2O[C@H](COP(=O)([O-])OP(=O)([O-])[O-])[C@@H](O)[C@H]2O)C(=O)N1
- H(+) (MNXM1; mnx:PROTON), H, charge 1, SMILES [H+]
- 17alpha-(N-acetyl-alpha-D-glucosaminyl)estradiol 3-glucosiduronate (MNXM4257; chebi:73194), C32H44NO13, charge -1, SMILES CC(=O)N[C@H]1[C@@H](O[C@@H]2CC[C@H]3[C@@H]4CCC5=C(C=CC(O[C@@H]6O[C@H](C(=O)[O-])[C@@H](O)[C@H](O)[C@H]6O)=C5)[C@H]4CC[C@]23C)O[C@H](CO)[C@@H](O)[C@@H]1O
- UDP-N-acetyl-alpha-D-glucosamine (MNXM1104529; chebi:57705), C17H25N3O17P2, charge -2, SMILES CC(=O)N[C@H]1[C@@H](OP(=O)([O-])OP(=O)([O-])OC[C@H]2O[C@@H](N3C=CC(=O)NC3=O)[C@H](O)[C@@H]2O)O[C@H](CO)[C@@H](O)[C@@H]1O
- 17alpha-estradiol 3-O-(beta-D-glucuronate) (MNXM735925; chebi:57529), C24H31O8, charge -1, SMILES C[C@]12CC[C@@H]3C4=C(C=C(O[C@@H]5O[C@H](C(=O)[O-])[C@@H](O)[C@H](O)[C@H]5O)C=C4)CC[C@H]3[C@@H]1CC[C@H]2O
EC numbers: 2.4.1.39 (steroid N-acetylglucosaminyltransferase)

The same reaction in each source database:
- Rhea 14153: 17alpha-estradiol 3-O-(beta-D-glucuronate) + UDP-N-acetyl-alpha-D-glucosamine = 17alpha-(N-acetyl-alpha-D-glucosaminyl)estradiol 3-glucosiduronate + UDP + H(+)
